Glycerol degradation via glycerol kinase pathway in Clostridium beijerinckii (strain ATCC 51743 / NCIMB 8052) (Clostridium acetobutylicum)

Class: Polyol metabolism

Sub-pathway: sn-glycerol 3-phosphate from glycerol
Step 1 of 1: Glycerol kinase, gene glpK (Cbei_4509), UniProt A6M1Y8, EC 2.7.1.30
  glycerol + ATP = sn-glycerol 3-phosphate + ADP + H(+) [RHEA:21644]
  Regulation: Activated by phosphorylation and inhibited by fructose 1,6-bisphosphate (FBP).
  Evidence for the pathway: by sequence model
